Pathway: (S)-allantoin degradation
Organism: Salmonella agona (strain SL483)

Class: Nitrogen metabolism

Member: Ureidoglycolate lyase, gene allA (SeAg_B0562), UniProt B5EYB6, EC 4.3.2.3
  (S)-ureidoglycolate = urea + glyoxylate [RHEA:11304]
  Cofactors: Ni(2+)
  Function: Catalyzes the catabolism of the allantoin degradation intermediate (S)-ureidoglycolate, generating urea and glyoxylate. Involved in the utilization of allantoin as nitrogen source.
  Evidence for the pathway: by sequence model

Sub-pathway: allantoate from (S)-allantoin
Step 1 of 1: Allantoinase, gene allB (SeAg_B0569), UniProt B5EYC3, EC 3.5.2.5
  (S)-allantoin + H2O = allantoate + H(+) [RHEA:17029]
  Cofactors: Zn(2+)
  Evidence for the pathway: by sequence model
